Pathway figure: AhR regulation of ECM production in airway
Paper: The Role of Aryl Hydrocarbon Receptor in Airway Remodeling: Mechanistic Insights Across Cellular Functions. Mohammad Irshad Reza, et al. Clin Rev Allergy Immunol. 2026 Feb 09;69(1). PMC13032855, F2
Candidate Homo sapiens genes, from OCR of the figure and alias matching: SMAD2, AHR, PLG, MMP1

Caption: AhR activation suppresses airway fibrosis by modulating profibrotic TGF-β signaling pathways. TGF-β activates its receptor (TGFβR), leading to the phosphorylation and nuclear translocation of SMAD2/3, which promotes transcription of ECM components including collagen I/III, fibronectin, elastase, and plasmin. Activated AhR inhibits SMAD2/3 activity, thereby reducing ECM synthesis. Concurrently, AhR may enhance MEK/ERK pathway activation, which promotes MMP1 transcription via NF-κB and AP-1, contributing to ECM degradation. This dual mechanism highlights AhR’s antifibrotic role by simultaneously downregulating ECM production and upregulating matrix degradation
